Pathway figure: Signaling pathways leading to transcription factors activation in response to UV-radiation
Paper: Protein Kinases and Transcription Factors Activation in Response to UV-Radiation of Skin: Implications for Carcinogenesis. César López-Camarillo, et al. Int J Mol Sci. 2012;13(1):142-172. PMC3269678, Figure 2
Text mining of the figure suggests these Homo sapiens genes: KEAP1, EIF2A, MAF, RELA, ATF2, ELK1, SRF, MMP1

Caption: Signaling pathways leading to transcription factors activation in response to UV-radiation. UV-induced Nuclear Factor kappa B (NF-κB) pathway activation depends on phosphorylation of IκBα by Casein Kinase II (CK2) through the activation of p38-MAP kinase. Phosphorylation-induced degradation of IκBα releases NF-κB subunits RelA/p50, which enter into nucleus to activate gene transcription of targets genes. UV-induced phosphorylation of Eukaryotic Translation Initiation Factor 2α (eIF2α) inhibits de novo IκBα translation, whereas the existing IκBα is degraded, leading to NF-κB activation. The chemopreventive inhibition of NF-κB by natural compounds parthenolide and magnolol, as well as p38 blocking by (−)-Epigallocatechin 3-gallate (EGCG) is depicted. In AP-1 pathway, UV-induced activation of membrane receptors leads to the activation of MEKK, c-Jun NH2-Terminal Kinases (JNK), and p38. MAPKs phosphorylate transcription factors leading to increased expression of AP-1. In Nrf2 pathway, Nrf2 acts as a sensor for oxidative and electrophilic stress. In these conditions, phase 2 inducers cause the modification of Keap1 and/or phosphorylation of Nrf2 resulting in the release of Nrf2 from Keap1. Nrf2 is stabilized and translocate to the nucleus, where it heterodimerizes with MAF proteins, to bind to the antioxidant responsive element which leads to activation of cytoprotective genes.
